Captopril
Rattus norvegicus, Comparative Toxicogenomics Database, MeSH D002216

Captopril results in decreased expression of protein:
- Il6, Tnf (PMID 39686653)

Captopril results in increased expression of mRNA:
- Pik3r1 (PMID 39686653)

Interactions in context:
- Captopril inhibits the reaction [Pregabalin results in increased expression of ACE protein] (PMID 31629013)
- Captopril inhibits the reaction [Pregabalin results in decreased expression of ACE2 protein] (PMID 31629013)
- Captopril inhibits the reaction [Silicon Dioxide results in increased expression of ACTA2 protein] (PMID 31181250)
- [goralatide co-treated with Captopril] inhibits the reaction [Silicon Dioxide results in increased expression of ACTA2 protein] (PMID 31181250)
- Captopril inhibits the reaction [bisphenol A results in increased expression of AGT protein] (PMID 38027817)
- Captopril inhibits the reaction [Pregabalin results in decreased expression of AGT protein] (PMID 31629013)
- [icatibant co-treated with Captopril] inhibits the reaction [bisphenol A results in increased expression of AGT protein] (PMID 38027817)
- Captopril inhibits the reaction [Pregabalin results in increased expression of AGTR1 protein] (PMID 31629013)
- Captopril inhibits the reaction [Methotrexate results in increased expression of and results in increased secretion of ALPL protein] (PMID 27269004)
- Captopril inhibits the reaction [Methotrexate results in increased expression of CASP3 protein] (PMID 27269004)
- Captopril inhibits the reaction [Silicon Dioxide results in increased expression of GLI1 protein] (PMID 31181250)
- [goralatide co-treated with Captopril] inhibits the reaction [Silicon Dioxide results in increased expression of GLI1 protein] (PMID 31181250)
- Captopril inhibits the reaction [Silicon Dioxide results in increased expression of GLI2 protein] (PMID 31181250)
- [goralatide co-treated with Captopril] inhibits the reaction [Silicon Dioxide results in increased expression of GLI2 protein] (PMID 31181250)
- Captopril inhibits the reaction [Silicon Dioxide results in decreased expression of GLI3 protein] (PMID 31181250)
- [goralatide co-treated with Captopril] inhibits the reaction [Silicon Dioxide results in decreased expression of GLI3 protein] (PMID 31181250)
- Captopril inhibits the reaction [Methotrexate results in increased expression of and results in increased secretion of GOT1 protein] (PMID 27269004)
- Captopril inhibits the reaction [Methotrexate results in increased expression of and results in increased secretion of GPT protein] (PMID 27269004)
- Captopril inhibits the reaction [bisphenol A results in increased expression of IL6 protein] (PMID 38027817)
- [icatibant co-treated with Captopril] inhibits the reaction [bisphenol A results in increased expression of IL6 protein] (PMID 38027817)
- Captopril inhibits the reaction [bisphenol A results in increased expression of KNG1 protein] (PMID 38027817)
- [icatibant co-treated with Captopril] inhibits the reaction [bisphenol A results in increased expression of KNG1 protein] (PMID 38027817)
- Captopril inhibits the reaction [Pregabalin results in decreased expression of MAS1 protein] (PMID 31629013)
- Captopril inhibits the reaction [Methotrexate results in increased expression of NOS2 protein] (PMID 27269004)
- Captopril inhibits the reaction [Pregabalin results in increased expression of NPPB protein] (PMID 31629013)
- Captopril inhibits the reaction [Pregabalin results in decreased expression of PRKACA protein] (PMID 31629013)
- Captopril inhibits the reaction [Silicon Dioxide results in decreased expression of PTCH1 protein] (PMID 31181250)
- [goralatide co-treated with Captopril] inhibits the reaction [Silicon Dioxide results in decreased expression of PTCH1 protein] (PMID 31181250)
- Captopril inhibits the reaction [Methotrexate results in increased expression of PTGS2 protein] (PMID 27269004)
- Captopril inhibits the reaction [Silicon Dioxide results in increased expression of SHH protein] (PMID 31181250)
- [goralatide co-treated with Captopril] inhibits the reaction [Silicon Dioxide results in increased expression of SHH protein] (PMID 31181250)
- Captopril inhibits the reaction [Silicon Dioxide results in increased expression of SMO protein] (PMID 31181250)
- [goralatide co-treated with Captopril] inhibits the reaction [Silicon Dioxide results in increased expression of SMO protein] (PMID 31181250)
- Captopril inhibits the reaction [Methotrexate results in decreased expression of and results in decreased activity of SOD1 protein] (PMID 27269004)
- Captopril inhibits the reaction [bisphenol A results in increased expression of TGFB1 protein] (PMID 38027817)
- [icatibant co-treated with Captopril] inhibits the reaction [bisphenol A results in increased expression of TGFB1 protein] (PMID 38027817)
- Captopril inhibits the reaction [bisphenol A results in increased expression of TNF protein] (PMID 38027817)
- [icatibant co-treated with Captopril] inhibits the reaction [bisphenol A results in increased expression of TNF protein] (PMID 38027817)

Effects on cell and tissue processes:
- Captopril inhibits the reaction [[[Silicon Dioxide results in increased collagen biosynthetic process] which results in increased collagen fibril organization] which results in increased expression of ACTA2 protein], in Lung (PMID 31181250)
- [goralatide co-treated with Captopril] inhibits the reaction [[[Silicon Dioxide results in increased collagen biosynthetic process] which results in increased collagen fibril organization] which results in increased expression of ACTA2 protein], in Lung (PMID 31181250)
- Captopril inhibits the reaction [bisphenol A results in increased collagen fibril organization], in Lung (PMID 38027817)
- Captopril inhibits the reaction [Silicon Dioxide results in increased collagen fibril organization], in Lung (PMID 31181250)
- [goralatide co-treated with Captopril] inhibits the reaction [Silicon Dioxide results in increased collagen fibril organization], in Lung (PMID 31181250)
- [icatibant co-treated with Captopril] inhibits the reaction [bisphenol A results in increased collagen fibril organization], in Lung (PMID 38027817)
- Captopril inhibits the reaction [[bisphenol A results in increased detection of oxidative stress] which results in increased abundance of Malondialdehyde], in Lung (PMID 38027817)
- [icatibant co-treated with Captopril] inhibits the reaction [[bisphenol A results in increased detection of oxidative stress] which results in increased abundance of Malondialdehyde], in Lung (PMID 38027817)
- Captopril inhibits the reaction [bisphenol A results in increased leukocyte migration involved in inflammatory response], in Lung (PMID 38027817)
- [icatibant co-treated with Captopril] inhibits the reaction [bisphenol A results in increased leukocyte migration involved in inflammatory response], in Lung (PMID 38027817)
- Captopril inhibits the reaction [bisphenol A results in decreased superoxide dismutase activity], in Lung (PMID 38027817)
- [icatibant co-treated with Captopril] inhibits the reaction [bisphenol A results in decreased superoxide dismutase activity], in Lung (PMID 38027817)
